Text mining of the figure suggests these Homo sapiens genes: TAB1, TAB2, IRAK4, MYD88, IRAK2, IRAK1, TRAF6, IRF5

Caption: Portion of the canonical NF-κB signaling pathway containing IRAK1 and inflammatory cytokines discussed in this study (IL-1beta, IL-6, and IL-8). Upon binding of IL-1 ligands to the interleukin-1 receptor (IL-1R), inflammatory signaling is activated. MyD88 complexes with IRAK4, which induces the phosphorylation of IRAK1. This triggers further complexing, association, activation, or phosphorylation steps that lead to gene transcription in the nucleus, resulting in the production of inflammatory cytokines such as IL-1beta, IL-6, and IL-8
Paper: A novel approach to metabolic profiling in case models of MECP2-related disorders. Jessica A. Cooley Coleman, et al. Metab Brain Dis. 2025 Feb 13;40(2). PMC11825590, F4
Pathway figure: Portion of the canonical NFKB signaling pathway containing IRAK1 and inflammatory cytokines discussed in this study (IL-1beta, IL-6, and IL-8)
